regorafenib
Mus musculus, Comparative Toxicogenomics Database, MeSH C559147

Effects on cell and tissue processes:
- regorafenib results in decreased mitochondrial electron transport, succinate to ubiquinone, in Mitochondria, Liver (PMID 29341879)
- regorafenib results in decreased mitochondrial electron transport, ubiquinol to cytochrome c, in Mitochondria, Liver (PMID 29341879)
- regorafenib results in increased negative regulation of proton-transporting ATP synthase activity, rotational mechanism, in Mitochondria, Liver (PMID 29341879)
